# 5-methylcytosine-specific restriction enzyme A
KEGG ortholog K07451
Symbol: mcrA
EC: 3.1.21.-

[Functional classification]
  KEGG Orthology (KO) > Brite Hierarchies > Protein families: signaling and cellular processes > Prokaryotic defense system
  Prokaryotic defense system > Restriction and modification system (R-M system) > Type IV R-M system

[Genes in model organisms]
  Escherichia coli K-12 MG1655: mcrA

[Cross-references]
  COG: COG1403

[References]
  Mulligan EA and Dunn JJ. Cloning, purification and initial characterization of E. coli McrA, a putative 5-methylcytosine-specific nuclease. Protein Expr Purif 62:98-103 (2008) doi:10.1016/j.pep.2008.06.016
  Liu G et al. Cleavage of phosphorothioated DNA and methylated DNA by the type IV restriction endonuclease ScoMcrA. PLoS Genet 6:e1001253 (2010) doi:10.1371/journal.pgen.1001253
